L-arginine degradation VI (arginase 2 pathway) (MetaCyc pathway; reactions matched in BKMS-react)

1. L-arginine + H2O = L-ornithine + urea
   enzyme: arginase (EC 3.5.3.1) [Homo sapiens ARG1, ARG2, AGMAT; Mus musculus Arg1, Arg2, Agmat; Saccharomyces cerevisiae S288C CAR1; Arabidopsis thaliana ARGAH1, ARGAH2; Bacillus subtilis subsp. subtilis str. 168 rocF]; guanidinobutyrase (EC 3.5.3.7) [Homo sapiens AGMAT; Mus musculus Agmat]
   note: natural substrates
   ids: KEGG R00551; MetaCyc ARGINASE-RXN; SABIO-RK 574; BRENDA BR19260
2. L-proline + NADP+ = 1-pyrroline-5-carboxylate + NADPH + H+
   enzyme: pyrroline-5-carboxylate reductase (EC 1.5.1.2) [Homo sapiens PYCR1, PYCR2, PYCR3; Mus musculus Pycr1, Pycr2, Pycr3; Saccharomyces cerevisiae S288C PRO3; Escherichia coli K-12 proC; Arabidopsis thaliana PROC1; Bacillus subtilis subsp. subtilis str. 168 proH, proI, proG]
   note: NADH (see R01248); natural substrates
   ids: KEGG R01251; MetaCyc PYRROLINECARBREDUCT-RXN; SABIO-RK 1470; BRENDA BR36895
3. L-proline + NAD+ = 1-pyrroline-5-carboxylate + NADH + H+
   enzyme: L-glutamate gamma-semialdehyde dehydrogenase (EC 1.2.1.88) [Homo sapiens ALDH4A1; Mus musculus Aldh4a1; Saccharomyces cerevisiae S288C PUT2; Escherichia coli K-12 putA; Arabidopsis thaliana ALDH12A1; Bacillus subtilis subsp. subtilis str. 168 putC, rocA]; pyrroline-5-carboxylate reductase (EC 1.5.1.2) [Homo sapiens PYCR1, PYCR2, PYCR3; Mus musculus Pycr1, Pycr2, Pycr3; Saccharomyces cerevisiae S288C PRO3; Escherichia coli K-12 proC; Arabidopsis thaliana PROC1; Bacillus subtilis subsp. subtilis str. 168 proH, proI, proG]; methylenetetrahydrofolate reductase [NAD(P)H] (EC 1.5.1.20) [Saccharomyces cerevisiae S288C MET12; Bacillus subtilis subsp. subtilis str. 168 yitJ]; proline dehydrogenase (EC 1.5.5.2) [Homo sapiens PRODH2, PRODH; Mus musculus Prodh2, Prodh; Saccharomyces cerevisiae S288C PUT1; Escherichia coli K-12 putA; Arabidopsis thaliana POX1, POX2; Bacillus subtilis subsp. subtilis str. 168 fadM, putB]
   note: NADPH (see R01251); natural substrates
   ids: KEGG R01248; MetaCyc PYRROLINECARBREDUCT-RXN_WOP; SABIO-RK 1468; BRENDA BR36895_WOP,BS439688
4. L-glutamate 5-semialdehyde = (S)-1-pyrroline-5-carboxylate + H+ + H2O
   enzyme: no enzyme assigned; spontaneous reaction (EC 0.0.0.0)
   note: non enzymatic; natural substrates
   ids: KEGG R03314; MetaCyc SPONTPRO-RXN; BRENDA BR52883
5. L-ornithine + 2-oxoglutarate = L-glutamate + (S)-2-amino-5-oxopentanoate
   enzyme: acetylornithine transaminase (EC 2.6.1.11) [Saccharomyces cerevisiae S288C ARG8; Escherichia coli K-12 argD; Arabidopsis thaliana WIN1; Bacillus subtilis subsp. subtilis str. 168 argD]; ornithine aminotransferase (EC 2.6.1.13) [Homo sapiens OAT; Mus musculus Oat; Saccharomyces cerevisiae S288C CAR2; Arabidopsis thaliana DELTA-OAT; Bacillus subtilis subsp. subtilis str. 168 rocD]; 4-aminobutyrate-2-oxoglutarate transaminase (EC 2.6.1.19) [Homo sapiens ABAT; Mus musculus Abat; Saccharomyces cerevisiae S288C UGA1; Escherichia coli K-12 gabT, puuE; Bacillus subtilis subsp. subtilis str. 168 gabT]; succinylornithine transaminase (EC 2.6.1.81) [Escherichia coli K-12 astC]
   note: natural substrates
   ids: KEGG R00667; MetaCyc ORNITHINE-GLU-AMINOTRANSFERASE-RXN; SABIO-RK 1047; BRENDA BS380017
Gene names in square brackets are Swiss-Prot proteins with that EC number.